Dihydrozeatin (cpd01386) in ModelSEED biochemistry

formula C10H15N5O, charge 0, mass 221.0; SMILES C[C@H](CO)CCNc1ncnc2[nH]cnc12; InChIKey XXFACTAYGKKOQB-ZETCQYMHSA-N

Synonyms: 2-Methyl-4-(1H-purin-6-ylamino)butan-1-ol; N6-(4-Hydroxyisopentanyl)adenine

KEGG C02029; MetaCyc CPD-332

Formed in:
- NADPH + H+ + Zeatin => NADP + Dihydrozeatin (rxn03972, EC 1.3.1.69)
- H2O + Dihydrozeatin riboside <=> D-Ribose + Dihydrozeatin (rxn07863)
- H2O + Dihydrozeatin riboside <=> Dihydrozeatin + beta-D-Ribofuranose (rxn15719)
Consumed in:
- UDP-glucose + Dihydrozeatin <=> UDP + H+ + Dihydrozeatin-O-glucoside (rxn07865, EC 2.4.1.-)
- Dihydrozeatin + UDP-GLUCOSE <=> UDP + H+ + dihydrozeatin-7-N-glucose (rxn23981, EC 2.4.1.-)
- UDP-glucose + Dihydrozeatin <=> UDP + H+ + dihydrozeatin-7-N-glucose (rxn23982, EC 2.4.1.-)
- Dihydrozeatin + UDP-GLUCOSE <=> UDP + H+ + dihydrozeatin-9-N-glucoside (rxn23983, EC 2.4.1.-)
- UDP-glucose + Dihydrozeatin <=> UDP + H+ + dihydrozeatin-9-N-glucoside (rxn23984, EC 2.4.1.-)
- Dihydrozeatin + UDP-GLUCOSE <=> UDP + H+ + Dihydrozeatin-O-glucoside (rxn23985, EC 2.4.1.-)